Pathway figure: Signaling pathways that induce epithelial–mesenchymal transition (EMT)
Paper: Role of the epithelial–mesenchymal transition and its effects on embryonic stem cells. Ye-Seul Kim, et al. Exp Mol Med. 2014 Aug;46(8):e108. PMC4150931, F1
Automatic matches of the figure's words to Homo sapiens gene names (unchecked): GSK3B, RHOA, RHO, IMPACT

Caption: Signaling pathways that induce epithelial–mesenchymal transition (EMT). Transforming growth factor (TGF)-β might affect both Smad-dependent and -independent pathways. Smad2 and Wnt activate the Notch signaling pathway. The Notch receptor is cleaved, and subsequently the Notch intracellular domain (NIC) translocates into the nucleus. The role of this protein shifts from that of a repressor to an activator through binding to DNA-binding proteins, such as CBF1, Su (H) and LAG-1. Wnt signaling is initiated through the inhibition of glycogen synthase kinase (GSK)-3β. β-Catenin subsequently enters the nucleus and forms a complex with lymphoid enhancer factor/T-cell factor to control the expression of target genes. Receptor tyrosine kinase (RTK) has a critical role in the induction of these intermediates. PI3K, phosphoinositide 3-kinase.
